The main physiological activities mediated by Fndc5/Irisin through MAP-kinase signaling pathways
New insights into the cellular activities of Fndc5/Irisin and its signaling pathways. Farzaneh Rabiee, et al. Cell Biosci. 2020;10:51. PMC7106581, F1

Schematic representation of the the main physiological activities mediated by Fndc5/Irisin through MAP-kinase signaling pathways. The variety of cell differentiation and physiological activities of Fndc5/irisin and the MAPK pathways they elicit are depicted. As shown, through this signaling pathway, irisin is not only responsible for neural cells and osteocytes differentiation but also triggers glucose uptake by the muscles and browning of WAT
